Reaction: H2O + Arg-Pro-Gly-Phe-Ser-Pro-Phe-Arg <-> Ser-Pro-Phe-Arg + Arg-Pro-Gly-Phe (SABIO-RK)
MetaNetX Reaction: MNXR172345

Mus musculus: meprin A (EC 3.4.24.18).
  H2O + Arg-Pro-Gly-Phe-Ser-Pro-Phe-Arg => Arg-Pro-Gly-Phe + Ser-Pro-Phe-Arg; rate law Michaelis-Menten; pH 8.7; kcat/Km(Arg-Pro-Gly-Phe-Ser-Pro-Phe-Arg) 1.7e+05 M^-1 s^-1, Km(Arg-Pro-Gly-Phe-Ser-Pro-Phe-Arg) 0.000383 M, concentration(unknown compound) 1.6e-08 M, kcat 63.7 s^-1
Also curated for: Mus musculus EC 3.4.24.18 meprin A (PMID 1883833).